Relations of Homo sapiens TRIM10 in Comparative Toxicogenomics Database, through Pathway Commons
This database curates links between chemicals and genes. Its gene-to-gene pairs are inferred by rule, often only because both genes are linked to the same chemical, so the cited papers may not show a direct effect.

TRIM10 has its state changed by ABCC1 [PMID 12018890, 23052202, 26598702]; AQP9 [PMID 15336539, 16968895, 19100828, 23563754, 25953102, 26598702]; CSF3 [PMID 22940758, 26598702]; SLC2A1 [PMID 17064664, 26598702].
TRIM10 is affected by 4,4'-sulfonyldiphenol [PMID 31601247]; 5-aza-2'-deoxycytidine [PMID 19194470]; Arsenic [PMID 25304211]; Arsenic Trioxide [PMID 26598702]; CGP 52608 [PMID 28238834]; benzo[a]pyrene [PMID 17942131, 27901495, 32234424]; bisphenol A [PMID 31601247]; copper(II) sulfate [PMID 19549813]; cyclosporin A [PMID 17942131, 25562108]; dicrotophos [PMID 28302478]; ethanol [PMID 20621659]; fulvestrant [PMID 31601247]; nickel atom [PMID 25583101]; paracetamol [PMID 17942131, 29067470]; urethane [PMID 28818685].
TRIM10 is in a complex with RORA.